Pathway figure: Schematic presentation of the experimental design
Paper: Improved cognition impairment by activating cannabinoid receptor type 2: Modulating CREB/BDNF expression and impeding TLR-4/NFκBp65/M1 microglia signaling pathway in D-galactose-injected ovariectomized rats. Sahar S. Abd El-Rahman, et al. PLoS One. 2022;17(3):e0265961. PMC8963558, F1

Caption: The schematic presentation of the experimental design.
